Organism: Brucella abortus (strain S19)

Member: Phosphate acyltransferase, gene plsX (BAbS19_I07460), UniProt B2S523, EC 2.3.1.274
  a fatty acyl-[ACP] + phosphate = an acyl phosphate + holo-[ACP] [RHEA:42292]
  Location: Cytoplasm
  Function: Catalyzes the reversible formation of acyl-phosphate (acyl-PO(4)) from acyl-[acyl-carrier-protein] (acyl-ACP). This enzyme utilizes acyl-ACP as fatty acyl donor, but not acyl-CoA.
  Evidence for the pathway: by sequence model
Member: Glycerol-3-phosphate acyltransferase, gene plsY (BAbS19_II05970), UniProt B2SB55, EC 2.3.1.275
  an acyl phosphate + sn-glycerol 3-phosphate = a 1-acyl-sn-glycero-3-phosphate + phosphate [RHEA:34075]
  Location: Cell inner membrane; Multi-pass membrane protein
  Function: Catalyzes the transfer of an acyl group from acyl-phosphate (acyl-PO(4)) to glycerol-3-phosphate (G3P) to form lysophosphatidic acid (LPA). This enzyme utilizes acyl-phosphate as fatty acyl donor, but not acyl-CoA or acyl-ACP.
  Evidence for the pathway: by sequence model

Pathway: phospholipid metabolism (lipid metabolism) in Brucella abortus (strain S19).
